Organism: Homo sapiens
Assembly: Heterodimer

Components:
GOLGA2 (Golgin subfamily A member 2, UniProt Q08379), 1 copy
GORASP1 (Golgi reassembly-stacking protein 1, UniProt Q9BQQ3), 1 copy

Evidence: physical interaction evidence used in manual assertion (ECO:0000353); wwpdb:4REY
References: PMID 16489344, PMID 26363069, PMID 29225785

Complex: GRASP65-GM130 Golgi stacking complex
Complex Portal accession: CPX-874
Also called: GRASP65-GOLGA2 complex

Peripheral membrane complex that plays a key role in Golgi stacking. Each Golgi stack is formed by five to eight tightly aligned flattened cisternae, GRASP65-GM130 forms mitotically regulated trans-oligomers that act to hold adjacent Golgi cisternae into a stack, in particular the cis-Golgi network, which is close to the endoplasmic reticulum (ER) and receives the ER output.

Properties: The two PDZ-like domains of GRASP65 (PDZ1 and PDZ2) are connected by a flexible linker containing a short alpha-helix. The bound GM130 peptide exhibits a boot-like shape in the complex, the shaft of which binds to the PDZ1 conventional peptide-binding groove formed between the alpha 2-helix and the beta 2-strand, whereas the toe of the boot is inserted into the cleft between PDZ1 and PDZ2.

Gene Ontology: cis-Golgi network (GO:0005801); Golgi organization (GO:0007030)